Target: CUL4B
Organism: Homo sapiens
Identifier: Q13620
Protein name: Cullin-4B

Regulation collected from pathway and interaction resources:
NEDD8 (Ubiquitin-like protein NEDD8) acts on CUL4B [ACSN, HINT, HPRD, InnateDB; PMID 18805092, 19250909, 9694792, 31973889, 34642328, 16620772, 21145461]
NAE1+UBA3 complex activates CUL4B [SIGNOR; PMID 25504797]
AR (Androgen receptor) regulates transcription of CUL4B [HTRIdb; PMID 20610535]
Binding partners, no direction known: CAND1 [DIP, HINT, HPRD, InnateDB, IntAct, SPIKE; PMID 25435324, 12504026, 12609982, 22118460, 26496610, 31973889, 21145461, 17145710]; COP1 [HINT, SPIKE; PMID 17041588, 31973889, 17145710]; COPS5 [HINT, InnateDB; PMID 19615732, 23238014, 26496610, 30945288, 31973889, 33961781, 21145461]; COPS6 [HINT, InnateDB; PMID 19615732, 26496610, 33961781, 21145461]; CUL4A [HINT, SPIKE; PMID 17041588, 30945288, 31973889, 33961781, 17145710]; DCUN1D1 [HINT, InnateDB; PMID 18826954, 19617556, 23201271, 31973889, 21145461]; DDA1 [HINT, SPIKE; PMID 26496610, 31973889, 16949367]; DDB1 [HINT, HPRD, IntAct, SPIKE; PMID 17041588, 17392787, 19651607, 22118460, 23238014, 26496610, 28446751, 29499938, 30945288, 31973889, 33961781, 35271311, 18593899, 17145710]; DDB2 [HINT, HPRD, SPIKE; PMID 17041588, 26496610, 30945288, 31973889, 33961781, 18593899, 16964240, 17145710]; DTL [HINT, SPIKE; PMID 17041588, 24962565, 26496610, 31973889, 33961781, 17145710]; GRWD1 [HINT, SPIKE; PMID 17041588, 23238014, 30945288, 17145710]; RBX1 [HINT, HPRD, IntAct, SPIKE; PMID 19250909, 23238014, 26496610, 28446751, 29499938, 30945288, 31973889, 33961781, 34026424, 12609982, 17145710]

Intercellular roles and location: intracellular